Curated chemical-gene interactions, Comparative Toxicogenomics Database
Organism: Mus musculus

The compound results in increased expression of:
- Cxcl1, Il6 (PMID 35147423)

The compound metabolite results in increased expression of mRNA:
- CXCL8, Il6 (PMID 35147423)

The compound metabolite results in decreased expression of:
- Ptgs2 (PMID 35147423)

Interactions in context:
- alpha-cyano-(3,4-dihydroxy)-N-benzylcinnamide inhibits the reaction [the compound metabolite results in increased expression of CXCL8 mRNA] (PMID 35147423)
- alpha-cyano-(3,4-dihydroxy)-N-benzylcinnamide inhibits the reaction [the compound metabolite results in increased expression of IL6 mRNA] (PMID 35147423)

Effects on cell and tissue processes:
- the compound metabolite results in increased mast cell degranulation, in Foot (PMID 35147423)
- the compound results in increased mast cell degranulation, in Foot (PMID 35147423)

Compound: Capecitabine (MeSH D000069287)
